Pathway: L-valine biosynthesis
Organism: Rhodopseudomonas palustris (strain BisB5)

Class: Amino-acid biosynthesis

Sub-pathway: L-valine from pyruvate
Step 2 of 4: Ketol-acid reductoisomerase (NADP(+)), gene ilvC (RPD_2102), UniProt Q139A2, EC 1.1.1.86
  (2R)-2,3-dihydroxy-3-methylbutanoate + NADP(+) = (2S)-2-acetolactate + NADPH + H(+) [RHEA:22068]
  (2R,3R)-2,3-dihydroxy-3-methylpentanoate + NADP(+) = (S)-2-ethyl-2-hydroxy-3-oxobutanoate + NADPH + H(+) [RHEA:13493]
  Cofactors: Mg(2+)
  Evidence for the pathway: by sequence model
